Organism: Saccharomyces cerevisiae S288C
EC: 2.3.3.9
Location: Glyoxysome
General function: Involved in catalytic activity
Specific function: This isozyme is involved in the degradation of allantoin (purine catabolism)

Reactions
Glyoxylic acid + Acetyl-CoA + water => Coenzyme A + hydron + (S)-Malic acid
Glyoxylic acid + Acetyl-CoA + water => hydron + Coenzyme A + (S)-malate(2-)

Pathways
Glyoxylate cycle (PW002419); Pyruvate metabolism (PW002447); Glyoxylate and dicarboxylate metabolism (ec00630); Pyruvate metabolism (ec00620)

Metabolites
Glyoxylic acid; Coenzyme A; (S)-Malic acid; Acetyl-CoA; hydron; water

Gene Ontology
Function: transferase activity, transferring acyl groups; transferase activity, transferring acyl groups, acyl groups converted into alkyl on transfer; malate synthase activity; catalytic activity; transferase activity
Process: primary metabolic process; carbohydrate metabolic process; cellular carbohydrate metabolic process; glyoxylate cycle; metabolic process

References
PMID 2552287, PMID 8462696, PMID 9169870

Protein: Malate synthase 2, glyoxysomal (DAL7, YIR031C, UniProt P21826); also called Degradation of allantoin protein 7